Curated chemical-gene interactions, Comparative Toxicogenomics Database
Organism: Homo sapiens

The compound results in increased expression of protein modified form:
- MAP1LC3B (PMID 27305347)

The compound results in decreased expression of protein:
- SQSTM1 (PMID 27305347)

Interactions in context:
- ATG13 protein promotes the reaction [the compound inhibits the reaction [BECN2 protein binds to GPRASP1 protein]] (PMID 27305347)
- the compound inhibits the reaction [BECN2 protein binds to GPRASP1 protein] (PMID 27305347)
- RB1CC1 protein promotes the reaction [the compound inhibits the reaction [BECN2 protein binds to GPRASP1 protein]] (PMID 27305347)
- ULK1 protein promotes the reaction [the compound inhibits the reaction [BECN2 protein binds to GPRASP1 protein]] (PMID 27305347)
- bafilomycin A1 promotes the reaction [the compound results in increased expression of MAP1LC3B protein modified form] (PMID 27305347)
- bafilomycin A1 promotes the reaction [the compound results in decreased expression of SQSTM1 protein] (PMID 27305347)

Effects on cell and tissue processes:
- the compound results in increased positive regulation of autophagosome assembly, in HEK293 Cells (PMID 27305347)

Compound: metarrestin (MeSH C000633774)
